MNXR163819: 3beta-hydroxysteroid:NADP+ 3-oxidoreductase

Reaction: H(+) (MNXM1) + 3-Oxosteroid (MNXM734940) + NADPH (MNXM738702) = NADP(+) (MNXM5) + 3beta-Hydroxysteroid (MNXM729149)
Mass and charge balanced.
EC numbers: 1.1.1.270 (3beta-hydroxysteroid 3-dehydrogenase)

The same reaction in each source database:
- KEGG R12402 (3beta-hydroxysteroid:NADP+ 3-oxidoreductase): 3beta-Hydroxysteroid + NADP+ <=> 3-Oxosteroid + NADPH + H+
